Biosynthetic pathway for cholesterol production
Simvastatin, Its Antimicrobial Activity and Its Prevention of Alzheimer’s Disease. Sudip Dhakal, et al. Microorganisms. 2024 Jun;12(6). PMC11205914, F1

Biosynthetic pathway for cholesterol production. Statins inhibit HMGCR (which reduces cholesterol production) as well as four other important products or processes
